Pathway: dUMP biosynthesis
Organism: Leptospira interrogans serogroup Icterohaemorrhagiae serovar Lai (strain 56601)

Class: Pyrimidine metabolism

Sub-pathway: dUMP from dCTP
Step 1 of 1: dCTP deaminase, dUMP-forming, gene dcd (LA_0072), UniProt Q8F9W5, EC 3.5.4.30
  dCTP + 2 H2O = dUMP + NH4(+) + diphosphate [RHEA:19205]
  Function: Bifunctional enzyme that catalyzes both the deamination of dCTP to dUTP and the hydrolysis of dUTP to dUMP without releasing the toxic dUTP intermediate.
  Evidence for the pathway: by sequence model

Sub-pathway: dUMP from dCTP (dUTP route)
Step 2 of 2: Deoxyuridine 5'-triphosphate nucleotidohydrolase, gene dut (LA_1119), UniProt Q8F729, EC 3.6.1.23
  dUTP + H2O = dUMP + diphosphate + H(+) [RHEA:10248]
  Cofactors: Mg(2+)
  Function: This enzyme is involved in nucleotide metabolism: it produces dUMP, the immediate precursor of thymidine nucleotides and it decreases the intracellular concentration of dUTP so that uracil cannot be incorporated into DNA.
  Evidence for the pathway: by sequence model
